Organism: Lactobacillaceae
Source: RegPrecise 3
Regulator type: Transcription factor
Regulation mode: repressor
Genomes: Lactobacillus plantarum WCFS1 (3 genes); Lactobacillus johnsonii NCC 533 (3 genes); Lactobacillus acidophilus NCFM (3 genes); Pediococcus pentosaceus ATCC 25745 (3 genes); Lactobacillus sakei subsp. sakei 23K (3 genes); Lactobacillus delbrueckii subsp. bulgaricus ATCC BAA-365 (3 genes); Lactobacillus casei ATCC 334 (3 genes); Lactobacillus salivarius subsp. salivarius UCC118 (3 genes); Lactobacillus helveticus DPC 4571 (3 genes); Lactobacillus rhamnosus GG (3 genes)
Most common sites: TGGATTATTTTGACGGTTTT, TGACGGTTTTTGAAGGTTTT, TGACTAATATTGAATGAATA, TGAATGAATATGAATGATTT, TGAAGAAAAATGGTTGATTT, TGGTTGATTTTGATGGAGAA

Regulated gene orthologs, most conserved first:
- fruR (Fructose utilization transcriptional regulator FruR, DeoR family): 10 of 10 genomes (lp_2095, LJ0570, LBA1779, PEPE_1166, LSA1048, LBUL_1889, LSEI_1349, LSL_0163, lhv_1846, LGG_01361)
- fruB (1-phosphofructokinase (EC 2.7.1.56)): 10 of 10 genomes (lp_2096, LJ0571, LBA1778, PEPE_1165, LSA1049, LBUL_1888, LSEI_1348, LSL_0164, lhv_1845, LGG_01360)
- fruA (Fructose-specific PTS, EIIABC component (EC 2.7.1.69)): 10 of 10 genomes (lp_2097, LJ0572, LBA1777, PEPE_1164, LSA1050, LBUL_1887, LSEI_1347, LSL_0165, lhv_1844, LGG_01359)

Regulog: FruR - Lactobacillaceae
Biological process: Fructose utilization
Effector: Fructose-6-phosphate
Regulator family: DeoR
